A KEGG ortholog group

[Reactions catalysed]
  gamma-L-Glutamylputrescine + H2O + Oxygen <=> gamma-Glutamyl-gamma-aminobutyraldehyde + Ammonia + Hydrogen peroxide (R07415)

[Pathways]
  Arginine and proline metabolism (map00330)
  Metabolic pathways (map01100)

[Modules]
  GABA biosynthesis, prokaryotes, putrescine => GABA (M00136)

The ortholog described above: gamma-glutamylputrescine oxidase
KEGG ortholog K09471
Symbol: puuB, ordL
EC: 1.4.3.-

[Genes in model organisms]
  Escherichia coli K-12 MG1655: puuB
  Pseudomonas aeruginosa PAO1: PA1565, PA2317, PA2776, PA5309

[Cross-references]
  COG: COG0665

[References]
  Kurihara S et al. A novel putrescine utilization pathway involves gamma-glutamylated intermediates of Escherichia coli K-12. J Biol Chem 280:4602-8 (2005) doi:10.1074/jbc.M411114200
